Curated model of A. baumannii AB0057 (BioModels MODEL2406250011): Fatty acid synthesis (part 1 of 2)
Organism: Acinetobacter baumannii AB0057
147 reactions and 30 genes.

reaction | equation | compartment | EC | gene rule | PMID
3-hydroxyacyl-[acyl-carrier-protein] dehydratase (n-C12:1) | (R)-3-hydroxy-cis-dodec-5-enoyl-[acyl-carrier protein] => H2O + trans-3-cis-5-dodecenoyl-[acyl-carrier protein] | cytoplasm | 4.2.1.59, 4.2.1.61 | - | -
Enoyl-[acyl-carrier-protein] reductase (NADH) (n-C12:1) | H+ + NADH + trans-3-cis-5-dodecenoyl-[acyl-carrier protein] => cis-dodec-5-enoyl-[acyl-carrier protein] (n-C12:1) + NAD+ | cytoplasm | 1.3.1.9 | - | -
3-oxoacyl-[acyl-carrier-protein] synthase (n-C14:1) | cis-dodec-5-enoyl-[acyl-carrier protein] (n-C12:1) + H+ + Malonyl-[acyl-carrier protein] => 3-oxo-cis-myristol-7-eoyl-[acyl-carrier protein] + acyl carrier protein + CO2 | cytoplasm | 2.3.1.41 | - | -
Acyl-[acyl-carrier-protein] synthetase  (n-C18:0) | acyl carrier protein + ATP + octadecanoate (n-C18:0) => AMP + Octadecanoyl-ACP (n-C18:0ACP) + Diphosphate | cytoplasm | 6.2.1.20 | - | -
Acyl-[acyl-carrier-protein] synthetase  (n-C12:0) | acyl carrier protein + ATP + laurate => AMP + Dodecanoyl-ACP (n-C12:0ACP) + Diphosphate | cytoplasm | 6.2.1.20 | - | -
3-oxoacyl-[acyl-carrier-protein] synthase (n-C14:0) | Dodecanoyl-ACP (n-C12:0ACP) + H+ + Malonyl-[acyl-carrier protein] => 3-Oxotetradecanoyl-[acyl-carrier protein] + acyl carrier protein + CO2 | cytoplasm | 2.3.1.41, 2.3.1.86 | (unknown gene and g.1744.peg.444) or g.1744.peg.3497 | -
3-oxoacyl-[acyl-carrier-protein] reductase (n-C14:0) | 3-Oxotetradecanoyl-[acyl-carrier protein] + H+ + NADPH <=> (R)-3-Hydroxytetradecanoyl-[acyl-carrier protein] + NADP+ | cytoplasm | 1.1.1.100, 2.3.1.-, 2.3.1.85, 2.3.1.86 | g.1744.peg.361 or g.1744.peg.3440 or g.1744.peg.3383 or g.1744.peg.2890 or g.1744.peg.1254 or g.1744.peg.2765 or g.1744.peg.71 or g.1744.peg.1600 | -
3-hydroxyacyl-[acyl-carrier-protein] dehydratase (n-C14:0) | (R)-3-Hydroxytetradecanoyl-[acyl-carrier protein] => H2O + trans-Tetradec-2-enoyl-[acyl-carrier protein] | cytoplasm | 4.2.1.59, 2.3.1.-, 2.3.1.85, 2.3.1.86, 4.2.1.61 | - | -
Enoyl-[acyl-carrier-protein] reductase (NADH) (n-C14:0) | H+ + NADH + trans-Tetradec-2-enoyl-[acyl-carrier protein] => Myristoyl-ACP (n-C14:0ACP) + NAD+ | cytoplasm | 1.3.1.9, 2.3.1.- | g.1744.peg.3537 | -
3-oxoacyl-[acyl-carrier-protein] synthase (n-C16:0) | H+ + Malonyl-[acyl-carrier protein] + Myristoyl-ACP (n-C14:0ACP) => 3-Oxohexadecanoyl-[acyl-carrier protein] + acyl carrier protein + CO2 | cytoplasm | 2.3.1.41, 2.3.1.86 | (g.1744.peg.444 and unknown gene) or g.1744.peg.3497 | -
3-oxoacyl-[acyl-carrier-protein] reductase (n-C16:0) | 3-Oxohexadecanoyl-[acyl-carrier protein] + H+ + NADPH <=> R-3-hydroxypalmitoyl-[acyl-carrier protein] + NADP+ | cytoplasm | 1.1.1.100, 2.3.1.-, 2.3.1.85, 2.3.1.86 | g.1744.peg.1600 or g.1744.peg.2765 or g.1744.peg.71 or g.1744.peg.3383 or g.1744.peg.3440 or g.1744.peg.361 or g.1744.peg.1254 or g.1744.peg.2890 | -
3-hydroxyacyl-[acyl-carrier-protein] dehydratase (n-C16:0) | R-3-hydroxypalmitoyl-[acyl-carrier protein] => H2O + trans-Hexadec-2-enoyl-[acyl-carrier protein] | cytoplasm | 4.2.1.59, 2.3.1.-, 2.3.1.85, 2.3.1.86, 4.2.1.61 | - | -
Enoyl-[acyl-carrier-protein] reductase (NADH) (n-C16:0) | H+ + NADH + trans-Hexadec-2-enoyl-[acyl-carrier protein] => NAD+ + Palmitoyl-ACP (n-C16:0ACP) | cytoplasm | 1.3.1.9 | g.1744.peg.3537 | -
3-oxoacyl-[acyl-carrier-protein] synthase (n-C18:0) | H+ + Malonyl-[acyl-carrier protein] + Palmitoyl-ACP (n-C16:0ACP) => 3-Oxooctadecanoyl-[acyl-carrier protein] + acyl carrier protein + CO2 | cytoplasm | 2.3.1.41 | unknown gene and g.1744.peg.444 | -
3-oxoacyl-[acyl-carrier-protein] reductase (n-C18:0) | 3-Oxooctadecanoyl-[acyl-carrier protein] + H+ + NADPH <=> (R)-3-Hydroxyoctadecanoyl-[acyl-carrier protein] + NADP+ | cytoplasm | 1.1.1.100 | g.1744.peg.1600 or g.1744.peg.71 or g.1744.peg.2765 or g.1744.peg.3383 or g.1744.peg.3440 or g.1744.peg.361 or g.1744.peg.1254 or g.1744.peg.2890 | -
3-hydroxyacyl-[acyl-carrier-protein] dehydratase (n-C18:0) | (R)-3-Hydroxyoctadecanoyl-[acyl-carrier protein] => H2O + trans-octadec-2-enoyl-[acyl-carrier protein] | cytoplasm | 4.2.1.59, 2.3.1.-, 4.2.1.-, 4.2.1.61 | - | -
Enoyl-[acyl-carrier-protein] reductase (NADH) (n-C18:0) | H+ + NADH + trans-octadec-2-enoyl-[acyl-carrier protein] => NAD+ + Octadecanoyl-ACP (n-C18:0ACP) | cytoplasm | 1.3.1.9 | g.1744.peg.3537 | -
3-hydroxy-palmetoyl-ACP synthesis | 2 H+ + Malonyl-[acyl-carrier protein] + Myristoyl-ACP (n-C14:0ACP) + NADPH => R-3-hydroxypalmitoyl-[acyl-carrier protein] + acyl carrier protein + CO2 + NADP+ | cytoplasm | 2.3.1.41 | - | -
3-hydroxyacyl-[acyl-carrier-protein] dehydratase (n-C14:1) | (R)-3-hydroxy-cis-myristol-7-eoyl-[acyl-carrier protein] => H2O + trans-3-cis-7-myristoleoyl-[acyl-carrier protein] | cytoplasm | 4.2.1.59, 4.2.1.61 | - | -
Enoyl-[acyl-carrier-protein] reductase (NADH) (n-C14:1) | H+ + NADH + trans-3-cis-7-myristoleoyl-[acyl-carrier protein] => NAD+ + cis-tetradec-7-enoyl-[acyl-carrier protein] (n-C14:1) | cytoplasm | 1.3.1.9 | - | -
3-oxoacyl-[acyl-carrier-protein] synthase (n-C16:1) | H+ + Malonyl-[acyl-carrier protein] + cis-tetradec-7-enoyl-[acyl-carrier protein] (n-C14:1) => 3-oxo-cis-palm-9-eoyl-[acyl-carrier protein] + acyl carrier protein + CO2 | cytoplasm | 2.3.1.41 | - | -
3-hydroxyacyl-[acyl-carrier-protein] dehydratase (n-C16:1) | (R)-3-hydroxy-cis-palm-9-eoyl-[acyl-carrier protein] => H2O + trans-3-cis-9-palmitoleoyl-[acyl-carrier protein] | cytoplasm | 4.2.1.59, 4.2.1.61 | - | -
Enoyl-[acyl-carrier-protein] reductase (NADH) (n-C16:1) | H+ + NADH + trans-3-cis-9-palmitoleoyl-[acyl-carrier protein] => cis-hexadec-9-enoyl-[acyl-carrier protein] (n-C16:1) + NAD+ | cytoplasm | 1.3.1.9 | - | -
3-oxoacyl-[acyl-carrier-protein] synthase (n-C18:1) | H+ + cis-hexadec-9-enoyl-[acyl-carrier protein] (n-C16:1) + Malonyl-[acyl-carrier protein] => 3-oxo-cis-vacc-11-enoyl-[acyl-carrier protein] + acyl carrier protein + CO2 | cytoplasm | 2.3.1.41, 2.3.1.179 | - | -
3-hydroxyacyl-[acyl-carrier-protein] dehydratase (n-C18:1) | (R)-3-hydroxy-cis-vacc-11-enoyl-[acyl-carrier protein] => H2O + trans-3-cis-11-vacceoyl-[acyl-carrier protein] | cytoplasm | 4.2.1.59, 4.2.1.61 | - | -
Enoyl-[acyl-carrier-protein] reductase (NADH) (n-C18:1) | H+ + NADH + trans-3-cis-11-vacceoyl-[acyl-carrier protein] => NAD+ + cis-octadec-11-enoyl-[acyl-carrier protein] (n-C18:1) | cytoplasm | 1.3.1.9 | - | -
3-oxoacyl-[acyl-carrier-protein] synthase (n-C12:1) | cis-dec-3-enoyl-[acyl-carrier protein] (n-C10:1) + H+ + Malonyl-[acyl-carrier protein] => 3-oxo-cis-dodec-5-enoyl-[acyl-carrier protein] + acyl carrier protein + CO2 | cytoplasm | 2.3.1.41 | - | -
2-methylpropionyl-ACPmalonyl-[acyl-carrier-protein] C-acyltransferase (decarboxylating) | 2-methylpropionyl-ACP,isobutyryl-ACP + H+ + Malonyl-[acyl-carrier protein] => 4-methyl-3-oxo-pentanoyl-ACP + acyl carrier protein + CO2 | cytoplasm | 2.3.1.41 | g.1744.peg.444 and unknown gene | -
4-methyl-3-oxo-pentanoyl-ACPNADP+ oxidoreductase | 4-methyl-3-oxo-pentanoyl-ACP + H+ + NADPH <=> 4-methyl-3-hydroxy-pentanoyl-ACP + NADP+ | cytoplasm | 1.1.1.100 | g.1744.peg.3383 or g.1744.peg.3440 or g.1744.peg.361 or g.1744.peg.1254 or g.1744.peg.2890 or g.1744.peg.1600 or g.1744.peg.2765 or g.1744.peg.71 | -
3-methylbutanoyl-ACPmalonyl-[acyl-carrier-protein] C-acyltransferase (decarboxylating) | 3-methylbutanoyl-ACP,isovaleryl-ACP + H+ + Malonyl-[acyl-carrier protein] => 5-methyl-3-oxo-hexanoyl-ACP + acyl carrier protein + CO2 | cytoplasm | 2.3.1.41 | unknown gene and g.1744.peg.444 | -
5-methyl-3-oxo-hexanoyl-ACPNADP+ oxidoreductase | 5-methyl-3-oxo-hexanoyl-ACP + H+ + NADPH <=> 5-methyl-3-hydroxy-hexanoyl-ACP + NADP+ | cytoplasm | 1.1.1.100 | g.1744.peg.1600 or g.1744.peg.2765 or g.1744.peg.71 or g.1744.peg.3440 or g.1744.peg.3383 or g.1744.peg.361 or g.1744.peg.1254 or g.1744.peg.2890 | -
5-methyl-3-hydroxy-hexanoyl-ACP hydro-lyase | 5-methyl-3-hydroxy-hexanoyl-ACP => 5-methyl-trans-hex-2-enoyl-ACP + H2O | cytoplasm | 4.2.1.59 | unknown gene | -
5-methyl-trans-hex-2-enoyl-ACPNAD+ oxidoreductase (A-specific) | 5-methyl-trans-hex-2-enoyl-ACP + H+ + NADH => 5-methyl-hexanoyl-ACP + NAD+ | cytoplasm | 1.3.1.9 | g.1744.peg.3537 | -
5-methyl-hexanoyl-ACPmalonyl-[acyl-carrier-protein] C-acyltransferase (decarboxylating) | 5-methyl-hexanoyl-ACP + H+ + Malonyl-[acyl-carrier protein] => 7-methyl-3-oxo-octanoyl-ACP + acyl carrier protein + CO2 | cytoplasm | 2.3.1.41 | g.1744.peg.444 and unknown gene | -
7-methyl-3-oxo-octanoyl-ACPNADP+ oxidoreductase | 7-methyl-3-oxo-octanoyl-ACP + H+ + NADPH <=> 7-methyl-3-hydroxy-octanoyl-ACP + NADP+ | cytoplasm | 1.1.1.100 | g.1744.peg.2890 or g.1744.peg.1254 or g.1744.peg.361 or g.1744.peg.3383 or g.1744.peg.3440 or g.1744.peg.2765 or g.1744.peg.71 or g.1744.peg.1600 | -
7-methyl-3-hydroxy-octanoyl-ACP hydro-lyase | 7-methyl-3-hydroxy-octanoyl-ACP => 7-methyl-trans-oct-2-enoyl-ACP + H2O | cytoplasm | 4.2.1.59 | unknown gene | -
7-methyl-trans-oct-2-enoyl-ACPNAD+ oxidoreductase (A-specific) | 7-methyl-trans-oct-2-enoyl-ACP + H+ + NADH => 7-methyl-octanoyl-ACP + NAD+ | cytoplasm | 1.3.1.9 | g.1744.peg.3537 | -
7-methyl-octanoyl-ACPmalonyl-[acyl-carrier-protein] C-acyltransferase (decarboxylating) | 7-methyl-octanoyl-ACP + H+ + Malonyl-[acyl-carrier protein] => 9-methyl-3-oxo-decanoyl-ACP + acyl carrier protein + CO2 | cytoplasm | 2.3.1.41 | unknown gene and g.1744.peg.444 | -
9-methyl-3-oxo-decanoyl-ACPNADP+ oxidoreductase | 9-methyl-3-oxo-decanoyl-ACP + H+ + NADPH <=> 9-methyl-3-hydroxy-decanoyl-ACP + NADP+ | cytoplasm | 1.1.1.100 | g.1744.peg.1600 or g.1744.peg.2765 or g.1744.peg.71 or g.1744.peg.1254 or g.1744.peg.2890 or g.1744.peg.3440 or g.1744.peg.3383 or g.1744.peg.361 | -
9-methyl-3-hydroxy-decanoyl-ACP hydro-lyase | 9-methyl-3-hydroxy-decanoyl-ACP => 9-methyl-trans-dec-2-enoyl-ACP + H2O | cytoplasm | 4.2.1.59 | unknown gene | -
9-methyl-trans-dec-2-enoyl-ACPNAD+ oxidoreductase (A-specific) | 9-methyl-trans-dec-2-enoyl-ACP + H+ + NADH => 9-methyl-decanoyl-ACP + NAD+ | cytoplasm | 1.3.1.9 | g.1744.peg.3537 | -
9-methyl-decanoyl-ACPmalonyl-[acyl-carrier-protein] C-acyltransferase (decarboxylating) | 9-methyl-decanoyl-ACP + H+ + Malonyl-[acyl-carrier protein] => 11-methyl-3-oxo-dodecanoyl-ACP + acyl carrier protein + CO2 | cytoplasm | 2.3.1.41 | unknown gene and g.1744.peg.444 | -
11-methyl-3-oxo-dodecanoyl-ACPNADP+ oxidoreductase | 11-methyl-3-oxo-dodecanoyl-ACP + H+ + NADPH <=> 11-methyl-3-hydroxy-dodecanoyl-ACP + NADP+ | cytoplasm | 1.1.1.100 | g.1744.peg.71 or g.1744.peg.2765 or g.1744.peg.1600 or g.1744.peg.2890 or g.1744.peg.1254 or g.1744.peg.361 or g.1744.peg.3440 or g.1744.peg.3383 | -
11-methyl-3-hydroxy-dodecanoyl-ACP hydro-lyase | 11-methyl-3-hydroxy-dodecanoyl-ACP => 11-methyl-trans-dodec-2-enoyl-ACP + H2O | cytoplasm | 4.2.1.59 | unknown gene | -
11-methyl-trans-dodec-2-enoyl-ACPNAD+ oxidoreductase (A-specific) | 11-methyl-trans-dodec-2-enoyl-ACP + H+ + NADH => 11-methyl-dodecanoyl-ACP + NAD+ | cytoplasm | 1.3.1.9 | g.1744.peg.3537 | -
11-methyl-dodecanoyl-ACPmalonyl-[acyl-carrier-protein] C-acyltransferase (decarboxylating) | 11-methyl-dodecanoyl-ACP + H+ + Malonyl-[acyl-carrier protein] => 13-methyl-3-oxo-tetra-decanoyl-ACP + acyl carrier protein + CO2 | cytoplasm | 2.3.1.41 | g.1744.peg.444 and unknown gene | -
13-methyl-3-oxo-tetra-decanoyl-ACPNADP+ oxidoreductase | 13-methyl-3-oxo-tetra-decanoyl-ACP + H+ + NADPH <=> 13-methyl-3-hydroxy-tetra-decanoyl-ACP + NADP+ | cytoplasm | 1.1.1.100 | g.1744.peg.2765 or g.1744.peg.71 or g.1744.peg.1600 or g.1744.peg.361 or g.1744.peg.3440 or g.1744.peg.3383 or g.1744.peg.2890 or g.1744.peg.1254 | -
13-methyl-3-hydroxy-tetra-decanoyl-ACP hydro-lyase | 13-methyl-3-hydroxy-tetra-decanoyl-ACP => 13-methyl-trans-tetra-dec-2-enoyl-ACP + H2O | cytoplasm | 4.2.1.59 | unknown gene | -
13-methyl-trans-tetra-dec-2-enoyl-ACPNAD+ oxidoreductase (A-specific) | 13-methyl-trans-tetra-dec-2-enoyl-ACP + H+ + NADH => 13-methyl-tetra-decanoyl-ACP + NAD+ | cytoplasm | 1.3.1.9 | g.1744.peg.3537 | -
13-methyl-tetra-decanoyl-ACPmalonyl-[acyl-carrier-protein] C-acyltransferase (decarboxylating) | 13-methyl-tetra-decanoyl-ACP + H+ + Malonyl-[acyl-carrier protein] => 15-methyl-3-oxo-hexa-decanoyl-ACP + acyl carrier protein + CO2 | cytoplasm | 2.3.1.41 | g.1744.peg.444 and unknown gene | -
15-methyl-3-oxo-hexa-decanoyl-ACPNADP+ oxidoreductase | 15-methyl-3-oxo-hexa-decanoyl-ACP + H+ + NADPH <=> 15-methyl-3-hydroxy-hexa-decanoyl-ACP + NADP+ | cytoplasm | 1.1.1.100 | g.1744.peg.361 or g.1744.peg.3383 or g.1744.peg.3440 or g.1744.peg.2890 or g.1744.peg.1254 or g.1744.peg.2765 or g.1744.peg.71 or g.1744.peg.1600 | -
15-methyl-3-hydroxy-hexa-decanoyl-ACP hydro-lyase | 15-methyl-3-hydroxy-hexa-decanoyl-ACP => 15-methyl-trans-hexa-dec-2-enoyl-ACP + H2O | cytoplasm | 4.2.1.59 | unknown gene | -
15-methyl-trans-hexa-dec-2-enoyl-ACPNAD+ oxidoreductase (A-specific) | 15-methyl-trans-hexa-dec-2-enoyl-ACP + H+ + NADH => 15-methyl-hexa-decanoyl-ACP + NAD+ | cytoplasm | 1.3.1.9 | g.1744.peg.3537 | -
4-methyl-3-oxo-hexanoyl-ACPmalonyl-[acyl-carrier-protein] C-acyltransferase (decarboxylating) | 2-methylbutanoyl-ACP,2-methylbutyryl-ACP + H+ + Malonyl-[acyl-carrier protein] => 4-methyl-3-oxo-hexanoyl-ACP + acyl carrier protein + CO2 | cytoplasm | 2.3.1.41 | g.1744.peg.444 and unknown gene | -
4-methyl-3-oxo-hexanoyl-ACPNADP+ oxidoreductase | 4-methyl-3-oxo-hexanoyl-ACP + H+ + NADPH <=> 4-methyl-3-hydroxy-hexanoyl-ACP + NADP+ | cytoplasm | 1.1.1.100 | g.1744.peg.1600 or g.1744.peg.2765 or g.1744.peg.71 or g.1744.peg.1254 or g.1744.peg.2890 or g.1744.peg.3383 or g.1744.peg.3440 or g.1744.peg.361 | -
4-methyl-3-hydroxy-hexanoyl-ACP hydro-lyase | 4-methyl-3-hydroxy-hexanoyl-ACP => 4-methyl-trans-hex-2-enoyl-ACP + H2O | cytoplasm | 4.2.1.59 | unknown gene | -
4-methyl-trans-hex-2-enoyl-ACPNAD+ oxidoreductase (A-specific) | 4-methyl-trans-hex-2-enoyl-ACP + H+ + NADH => 4-methyl-hexanoyl-ACP + NAD+ | cytoplasm | 1.3.1.9 | g.1744.peg.3537 | -
4-methyl-hexanoyl-ACPmalonyl-[acyl-carrier-protein] C-acyltransferase (decarboxylating) | 4-methyl-hexanoyl-ACP + H+ + Malonyl-[acyl-carrier protein] => 6-methyl-3-oxo-octanoyl-ACP + acyl carrier protein + CO2 | cytoplasm | 2.3.1.41 | g.1744.peg.444 and unknown gene | -
6-methyl-3-oxo-octanoyl-ACPNADP+ oxidoreductase | 6-methyl-3-oxo-octanoyl-ACP + H+ + NADPH <=> 6-methyl-3-hydroxy-octanoyl-ACP + NADP+ | cytoplasm | 1.1.1.100 | g.1744.peg.1254 or g.1744.peg.2890 or g.1744.peg.3383 or g.1744.peg.3440 or g.1744.peg.361 or g.1744.peg.1600 or g.1744.peg.71 or g.1744.peg.2765 | -
6-methyl-3-hydroxy-octanoyl-ACP hydro-lyase | 6-methyl-3-hydroxy-octanoyl-ACP => 6-methyl-trans-oct-2-enoyl-ACP + H2O | cytoplasm | 4.2.1.59 | unknown gene | -
6-methyl-trans-oct-2-enoyl-ACPNAD+ oxidoreductase (A-specific) | 6-methyl-trans-oct-2-enoyl-ACP + H+ + NADH => 6-methyl-octanoyl-ACP + NAD+ | cytoplasm | 1.3.1.9 | g.1744.peg.3537 | -
6-methyl-octanoyl-ACPmalonyl-[acyl-carrier-protein] C-acyltransferase (decarboxylating) | 6-methyl-octanoyl-ACP + H+ + Malonyl-[acyl-carrier protein] => 8-methyl-3-oxo-decanoyl-ACP + acyl carrier protein + CO2 | cytoplasm | 2.3.1.41 | g.1744.peg.444 and unknown gene | -
8-methyl-3-oxo-decanoyl-ACPNADP+ oxidoreductase | 8-methyl-3-oxo-decanoyl-ACP + H+ + NADPH <=> 8-methyl-3-hydroxy-decanoyl-ACP + NADP+ | cytoplasm | 1.1.1.100 | g.1744.peg.1600 or g.1744.peg.2765 or g.1744.peg.71 or g.1744.peg.3383 or g.1744.peg.3440 or g.1744.peg.361 or g.1744.peg.1254 or g.1744.peg.2890 | -
8-methyl-3-hydroxy-decanoyl-ACP hydro-lyase | 8-methyl-3-hydroxy-decanoyl-ACP => 8-methyl-trans-dec-2-enoyl-ACP + H2O | cytoplasm | 4.2.1.59 | unknown gene | -
8-methyl-trans-dec-2-enoyl-ACPNAD+ oxidoreductase (A-specific) | 8-methyl-trans-dec-2-enoyl-ACP + H+ + NADH => 8-methyl-decanoyl-ACP + NAD+ | cytoplasm | 1.3.1.9 | g.1744.peg.3537 | -
8-methyl-decanoyl-ACPmalonyl-[acyl-carrier-protein] C-acyltransferase (decarboxylating) | 8-methyl-decanoyl-ACP + H+ + Malonyl-[acyl-carrier protein] => 10-methyl-3-oxo-dodecanoyl-ACP + acyl carrier protein + CO2 | cytoplasm | 2.3.1.41 | unknown gene and g.1744.peg.444 | -
10-methyl-3-oxo-dodecanoyl-ACPNADP+ oxidoreductase | 10-methyl-3-oxo-dodecanoyl-ACP + H+ + NADPH <=> 10-methyl-3-hydroxy-dodecanoyl-ACP + NADP+ | cytoplasm | 1.1.1.100 | g.1744.peg.361 or g.1744.peg.3440 or g.1744.peg.3383 or g.1744.peg.2890 or g.1744.peg.1254 or g.1744.peg.71 or g.1744.peg.2765 or g.1744.peg.1600 | -
10-methyl-3-hydroxy-dodecanoyl-ACP hydro-lyase | 10-methyl-3-hydroxy-dodecanoyl-ACP => 10-methyl-trans-dodec-2-enoyl-ACP + H2O | cytoplasm | 4.2.1.59 | unknown gene | -
10-methyl-trans-dodec-2-enoyl-ACPNAD+ oxidoreductase (A-specific) | 10-methyl-trans-dodec-2-enoyl-ACP + H+ + NADH => 10-methyl-dodecanoyl-ACP + NAD+ | cytoplasm | 1.3.1.9 | g.1744.peg.3537 | -
10-methyl-dodecanoyl-ACPmalonyl-[acyl-carrier-protein] C-acyltransferase (decarboxylating) | 10-methyl-dodecanoyl-ACP + H+ + Malonyl-[acyl-carrier protein] => 12-methyl-3-oxo-tetra-decanoyl-ACP + acyl carrier protein + CO2 | cytoplasm | 2.3.1.41 | g.1744.peg.444 and unknown gene | -
12-methyl-3-oxo-tetra-decanoyl-ACPNADP+ oxidoreductase | 12-methyl-3-oxo-tetra-decanoyl-ACP + H+ + NADPH <=> 12-methyl-3-hydroxy-tetra-decanoyl-ACP + NADP+ | cytoplasm | 1.1.1.100 | g.1744.peg.1600 or g.1744.peg.71 or g.1744.peg.2765 or g.1744.peg.3383 or g.1744.peg.3440 or g.1744.peg.361 or g.1744.peg.1254 or g.1744.peg.2890 | -
12-methyl-3-hydroxy-tetra-decanoyl-ACP hydro-lyase | 12-methyl-3-hydroxy-tetra-decanoyl-ACP => 12-methyl-trans-tetra-dec-2-enoyl-ACP + H2O | cytoplasm | 4.2.1.59 | unknown gene | -
12-methyl-trans-tetra-dec-2-enoyl-ACPNAD+ oxidoreductase (A-specific) | 12-methyl-trans-tetra-dec-2-enoyl-ACP + H+ + NADH => 12-methyl-tetra-decanoyl-ACP + NAD+ | cytoplasm | 1.3.1.9 | g.1744.peg.3537 | -
12-methyl-tetra-decanoyl-ACPmalonyl-[acyl-carrier-protein] C-acyltransferase (decarboxylating) | 12-methyl-tetra-decanoyl-ACP + H+ + Malonyl-[acyl-carrier protein] => 14-methyl-3-oxo-hexa-decanoyl-ACP + acyl carrier protein + CO2 | cytoplasm | 2.3.1.41 | unknown gene and g.1744.peg.444 | -
14-methyl-3-oxo-hexa-decanoyl-ACPNADP+ oxidoreductase | 14-methyl-3-oxo-hexa-decanoyl-ACP + H+ + NADPH <=> 14-methyl-3-hydroxy-hexa-decanoyl-ACP + NADP+ | cytoplasm | 1.1.1.100 | g.1744.peg.1600 or g.1744.peg.2765 or g.1744.peg.71 or g.1744.peg.1254 or g.1744.peg.2890 or g.1744.peg.3383 or g.1744.peg.3440 or g.1744.peg.361 | -
14-methyl-3-hydroxy-hexa-decanoyl-ACP hydro-lyase | 14-methyl-3-hydroxy-hexa-decanoyl-ACP => 14-methyl-trans-hexa-dec-2-enoyl-ACP + H2O | cytoplasm | 4.2.1.59 | unknown gene | -
14-methyl-trans-hexa-dec-2-enoyl-ACPNAD+ oxidoreductase (A-specific) | 14-methyl-trans-hexa-dec-2-enoyl-ACP + H+ + NADH => 14-methyl-hexa-decanoyl-ACP + NAD+ | cytoplasm | 1.3.1.9 | g.1744.peg.3537 | -
10-methyl-trans-undec-2-enoyl-ACPNAD+ oxidoreductase (A-specific) | 10-methyl-trans-undec-2-enoyl-ACP + H+ + NADH => 10-methyl-undecanoyl-ACP + NAD+ | cytoplasm | 1.3.1.9 | g.1744.peg.3537 | -